Pathway figure: A Novel Tanshinone Analog Exerts Anti-Cancer Effects in Prostate Cancer by Inducing Cell Apoptosis, Arresting Cell Cycle at G2 Phase and Blocking Metastatic Ability.
Paper: A Novel Tanshinone Analog Exerts Anti-Cancer Effects in Prostate Cancer by Inducing Cell Apoptosis, Arresting Cell Cycle at G2 Phase and Blocking Metastatic Ability. Mengling Wang, et al. Int J Mol Sci. 2019 Sep;20(18):4459. PMC6770861, F6
Automatic matches of the figure's words to Homo sapiens gene names (unchecked): BAX, CCNB1, MMP9, PLK1

Caption: The proposed cell signaling pathways used by TC7 to induce PCa cell apoptosis, cell cycle arrest, and metastasis inhibition through the regulation of p38/cyclin b1/CDC2, and p53-dependent GADD45A/PLK1, p38/P53/caspase 8, and p38/VEGF-1/MMP-9 signaling pathway.
